Organism: Mus musculus
Source: iPTMnet
Note: the organism is that of the substrates

Substrates (phosphorylation sites) (2):
- Mapk4 (mitogen-activated protein kinase 4): S186 (UniProt); PMID 18248330
- Mapk6 (mitogen-activated protein kinase 6): S189 (UniProt); PMID 18720373

Enzyme: PAK3
